Pathway: 3-deoxy-D-manno-octulosonate biosynthesis
Organism: Rhodopirellula baltica (strain DSM 10527 / NCIMB 13988 / SH1)

Class: Carbohydrate biosynthesis

Sub-pathway: 3-deoxy-D-manno-octulosonate from D-ribulose 5-phosphate
Step 2 of 3: 2-dehydro-3-deoxyphosphooctonate aldolase, gene kdsA (RB6563), UniProt Q7UQ25, EC 2.5.1.55
  D-arabinose 5-phosphate + phosphoenolpyruvate + H2O = 3-deoxy-alpha-D-manno-2-octulosonate-8-phosphate + phosphate [RHEA:14053]
  Location: Cytoplasm
  Evidence for the pathway: by sequence model
